triphenylphosphine oxide
Mus musculus, Comparative Toxicogenomics Database, MeSH C063888

Interactions in context:
- triphenylphosphine oxide inhibits the reaction [deoxynivalenol results in increased secretion of CCK protein] (PMID 25787141)
- triphenylphosphine oxide inhibits the reaction [deoxynivalenol results in increased secretion of GCG protein alternative form] (PMID 25787141)
